Pathway figure: Chemotherapy Resistance: Role of Mitochondrial and Autophagic Components
Paper: Chemotherapy Resistance: Role of Mitochondrial and Autophagic Components. Entaz Bahar, et al. Cancers (Basel). 2022 Mar;14(6):1462. PMC8945922, F7
Automatic matches of the figure's words to Homo sapiens gene names (unchecked): ATG10, HSP90AA1, ATG7, IGF2, ATG12, ATG3, BAX, MCU
Automatic matches of the figure's words to Mus musculus gene names (unchecked): Atg10, Hsp90aa1, Atg7, Igf2, Atg12, Atg3, Bax, Mcu

Caption: Chemotherapy resistance, mitochondrial dysfunction and autophagic machinery. Mitochondria act as a powerful inducer of apoptosis via the intrinsic pathway, while mitochondrial calcium ion (Ca2+) regulates significant cell fate decisions like metabolism, growth, and death. The cytoprotective autophagy activated by chemotherapy through several autophagy regulating proteins that can effectively blocked Ca2+ channels on the outer mitochondrial membrane (OMM) and/or intramitochondrial membrane (IMM) to enter Ca2+. Inhibition of mitochondrial Ca2+signaling can block the release of mitochondrial cytochrome c (Cyto C), followed by suppression of interaction between Cyto C and apoptosome, subsequently inhibit the apoptosis pathway. In addition, Ca2+ and Ca2+-activated potassium channel (mKca) has the ability to block the apoptosis pathway through the regulation of reactive oxygen species (ROS). Ca2+: calcium ion; HMGB1: high mobility group box 1; HMGN5: high-mobility group nucleosome-binding domain 5; HSP90AA1: heat shock protein 90AA1; IGF2: insulin growth factor 2; NDRG1: N-myc down-stream regulated gene 1; DNA-PKcs: DNA-dependent protein kinase catalytic subunit; mKca: Ca2+-activated potassium channel; Cyto C: cytochrome c; Bcl-2: B-cell lymphoma 2; Bax: BCL2-associated X; Apaf-1: apoptotic protease activating factor 1; Cas-9: caspase-9; Cas-3: caspase-3.
